S1PR1-c-Met-ITGB4 complex, HGF- or S1P-induced
Homo sapiens, CORUM

The c-Met-S1PR1-ITGB4 complex is dynamically regulated within the lipid rafts in response to HGF.

Synonyms: c-Met signaling complex, HGF- or S1P-induced
Functions: G protein-coupled receptor signaling pathway; membrane raft; establishment of endothelial barrier
Cell line: Human lung microvascular EC (endothelial cells), (HLMVEC), Human pulmonary artery EC (HPAEC)
Purification: coimmunoprecipitation
Reference: PMID 23212923

Subunits (3):
- ITGB4 (integrin subunit beta 4): Integrin beta-4
- S1PR1 (sphingosine-1-phosphate receptor 1): Sphingosine 1-phosphate receptor 1
- MET (MET proto-oncogene, receptor tyrosine kinase): Hepatocyte growth factor receptor
